LILRB4: innate immunity interactions
Curated in InnateDB. Organism: Homo sapiens.

- PTPN6 interacts with LILRB4 (physical association). two hybrid, PMID 12163025; affinity chromatography technology, PMID 9973385